Organism: Homo sapiens
Source: miRTarBase
Content: experimentally tested microRNA to target interactions; genes are those of the organism named

Repressed targets with strong evidence (2):
- BCL2 (BCL2 apoptosis regulator): Luciferase reporter assay; PMID 21463514
- SPRY2 (sprouty RTK signaling antagonist 2): ChIP-seq, Luciferase reporter assay, qRT-PCR, Western blot; PMID 23649631

Weak evidence from HITS-CLIP, PMID 19536157 (4):
- ABI2 (abl interactor 2)
- INCENP (inner centromere protein)
- PNKD (PNKD metallo-beta-lactamase domain containing)
- SNX8 (sorting nexin 8)

Weak evidence from HITS-CLIP, PMID 23824327 (6):
- SKAP2 (src kinase associated phosphoprotein 2)
- SLC23A3 (solute carrier family 23 member 3)
- SP2 (Sp2 transcription factor)
- SLC38A9 (solute carrier family 38 member 9)
- TMEM231 (transmembrane protein 231)
- STARD5 (StAR related lipid transfer domain containing 5)

Weak evidence from PAR-CLIP, PMID 20371350 (1):
TPM4

Weak evidence from PAR-CLIP, PMID 21572407 (3):
TVP23C, DDIT4, ZNF367

Weak evidence from PAR-CLIP, PMID 22012620 (3):
DHX33, PRKAR1A, PRMT7

Weak evidence from PAR-CLIP, PMID 22100165 (2):
CYP20A1, MUCL3

Weak evidence from PAR-CLIP, PMID 23446348 (1):
ELOVL5

Weak evidence from PAR-CLIP, PMID 23592263 (3):
RACGAP1, CLNS1A, ZWINT

Weak evidence from PAR-CLIP, PMID 26701625 (7):
- LINC01556 (long independently transcribed non-coding RNA 1556)
- SLC7A5 (solute carrier family 7 member 5)
- SHOX2 (SHOX homeobox 2)
- PARVA (parvin alpha)
- LARP1 (La ribonucleoprotein 1, translational regulator)
- RSPO1 (R-spondin 1)
- NFIX (nuclear factor I X)

microRNA: hsa-miR-24-2-5p
